Organism: Clostridium acetobutylicum (strain ATCC 824 / DSM 792 / JCM 1419 / IAM 19013 / LMG 5710 / NBRC 13948 / NRRL B-527 / VKM B-1787 / 2291 / W)

Member: Acyl-CoA dehydrogenase, short-chain specific, gene bcd (CA_C2711), UniProt P52042, EC 1.3.8.1
  butanoyl-CoA + oxidized [electron-transfer flavoprotein] + H(+) = (2E)-butenoyl-CoA + reduced [electron-transfer flavoprotein] [RHEA:24004] PMID:8655474
  a short-chain 2,3-saturated fatty acyl-CoA + oxidized [electron-transfer flavoprotein] + H(+) = a short-chain (2E)-enoyl-CoA + reduced [electron-transfer flavoprotein] [RHEA:47196] PMID:8655474
  Cofactors: FAD
Member: Butyrate kinase 1, gene buk1 (CA_C3075), UniProt Q45829, EC 2.7.2.7
  butanoate + ATP = butanoyl phosphate + ADP [RHEA:13585]
  Location: Cytoplasm
Member: Butyrate kinase 2, gene buk2 (CA_C1660), UniProt Q97II1, EC 2.7.2.7
  butanoate + ATP = butanoyl phosphate + ADP [RHEA:13585]
  Location: Cytoplasm
  Function: Catalyzes the conversion of butyryl-CoA through butyryl phosphate to butyrate.
Member: Short-chain-enoyl-CoA hydratase, gene crt (CA_C2712), UniProt P52046, EC 4.2.1.150
  a short-chain (3S)-3-hydroxyacyl-CoA = a short-chain (2E)-enoyl-CoA + H2O [RHEA:52664] PMID:5057466, PMID:8655474
  Function: Catalyzes the reversible hydration of crotonyl-CoA. Can also use hexenoyl-CoA but not higher analogs.
Member: 3-hydroxybutyryl-CoA dehydrogenase, gene hbd (CA_C2708), UniProt P52041, EC 1.1.1.157
  (3S)-3-hydroxybutanoyl-CoA + NADP(+) = acetoacetyl-CoA + NADPH + H(+) [RHEA:16197] PMID:8655474
Member: Phosphate butyryltransferase, gene ptb (CA_C3076), UniProt P58255, EC 2.3.1.19
  butanoyl-CoA + phosphate = butanoyl phosphate + CoA [RHEA:20892]

Pathway: butanoate metabolism (lipid metabolism) in Clostridium acetobutylicum (strain ATCC 824 / DSM 792 / JCM 1419 / IAM 19013 / LMG 5710 / NBRC 13948 / NRRL B-527 / VKM B-1787 / 2291 / W).
